# ALPP (alkaline phosphatase, placental)

Organism: Homo sapiens
Source: DEPOD

Protein substrates and sites (1):
- GYS1 (glycogen synthase 1): (in vitro); PMID 6243946
